Organism: Nostoc sp. (strain PCC 7120 / SAG 25.82 / UTEX 2576)

Sub-pathway: 1,4-dihydroxy-2-naphthoate from chorismate
Step 2 of 7: 2-succinyl-5-enolpyruvyl-6-hydroxy-3-cyclohexene-1-carboxylate synthase, gene menD (alr0312), UniProt Q8YZZ2, EC 2.2.1.9
  isochorismate + 2-oxoglutarate + H(+) = 5-enolpyruvoyl-6-hydroxy-2-succinyl-cyclohex-3-ene-1-carboxylate + CO2 [RHEA:25593]
  Cofactors: Mg(2+), Mn(2+), thiamine diphosphate
  Function: Catalyzes the thiamine diphosphate-dependent decarboxylation of 2-oxoglutarate and the subsequent addition of the resulting succinic semialdehyde-thiamine pyrophosphate anion to isochorismate to yield 2-succinyl-5-enolpyruvyl-6-hydroxy-3-cyclohexene-1-carboxylate (SEPHCHC).
  Evidence for the pathway: by sequence model
Step 7 of 7: 1,4-dihydroxy-2-naphthoyl-CoA hydrolase, gene alr2465, UniProt Q8YU89, EC 3.1.2.28
  1,4-dihydroxy-2-naphthoyl-CoA + H2O = 1,4-dihydroxy-2-naphthoate + CoA + H(+) [RHEA:26309]
  Function: Catalyzes the hydrolysis of 1,4-dihydroxy-2-naphthoyl-CoA (DHNA-CoA) to 1,4-dihydroxy-2-naphthoate (DHNA), a reaction involved in phylloquinone (vitamin K1) biosynthesis.
  Evidence for the pathway: by sequence model

Pathway: 1,4-dihydroxy-2-naphthoate biosynthesis (quinol/quinone metabolism) in Nostoc sp. (strain PCC 7120 / SAG 25.82 / UTEX 2576).
